RBA50 (SGD:S000002935)
GO-CAM causal activity model. Organism: Saccharomyces cerevisiae S288C.

Annotated activities:
- RBA50 acts in RNA polymerase II core complex assembly (part of transcription by RNA polymerase II) [mutant phenotype: PMID 29661922]
Other statements:
- RBA50 (located in cytoplasm) [high throughput direct assay: PMID 14562095]
- RBA50 (located in cytoplasm) [high throughput direct assay: PMID 14690591]